2-hydroxyisobutanoyl-CoA + L-lysyl-[protein] = N(6)-(2-hydroxyisobutanoyl)-L-lysyl-[protein] + CoA + H(+)
Rhea reaction RHEA:24180

Left side:
- 2-hydroxyisobutanoyl-CoA [2-hydroxyisobutanoyl-CoA(4−)]: CHEBI:131780; formula C25H38N7O18P3S, charge -4; SMILES CC(C)(O)C(=O)SCCNC(=O)CCNC(=O)[C@H](O)C(C)(C)COP(=O)([O-])OP(=O)([O-])OC[C@H]1O[C@@H](n2cnc3c(N)ncnc32)[C@H](O)[C@@H]1OP(=O)([O-])[O-]
- L-lysyl-[protein]: GENERIC:9752; reactive part L-lysine residue (CHEBI:29969)
Right side:
- N(6)-(2-hydroxyisobutanoyl)-L-lysyl-[protein]: GENERIC:15921; reactive part N(6)-(2-hydroxyisobutanoyl)-L-lysine residue (CHEBI:144968)
- CoA [coenzyme A(4−)]: CHEBI:57287; formula C21H32N7O16P3S, charge -4; SMILES CC(C)(COP(=O)([O-])OP(=O)([O-])OC[C@H]1O[C@@H](n2cnc3c(N)ncnc32)[C@H](O)[C@@H]1OP(=O)([O-])[O-])[C@@H](O)C(=O)NCCC(=O)NCCS
- H(+) [hydron]: CHEBI:15378; formula H, charge 1; SMILES [H+]
Reaction SMILES (left to right): CC(C)(O)C(=O)SCCNC(=O)CCNC(=O)[C@H](O)C(C)(C)COP(=O)([O-])OP(=O)([O-])OC[C@H]1O[C@@H](N2C=NC3=C2N=CN=C3N)[C@H](O)[C@@H]1OP(=O)([O-])[O-].*N[C@@H](CCCC[NH3+])C(*)=O>>*N[C@@H](CCCCNC(=O)C(C)(C)O)C(*)=O.CC(C)(COP(=O)([O-])OP(=O)([O-])OC[C@H]1O[C@@H](N2C=NC3=C2N=CN=C3N)[C@H](O)[C@@H]1OP(=O)([O-])[O-])[C@@H](O)C(=O)NCCC(=O)NCCS.[H+]
Status: approved, chemically balanced.
Gene Ontology function: GO:0106226 peptide 2-hydroxyisobutyryltransferase activity

Enzymes curated in Swiss-Prot (23 proteins, 21 organisms):
- Escherichia coli (strain K12): tmcA, tRNA(Met) cytidine acetyltransferase TmcA (P76562; physiological direction left-to-right; experimental; PMID:34903851)
- Homo sapiens (Human): EP300, Histone acetyltransferase p300 (Q09472; physiological direction left-to-right; experimental; PMID:29775581); KAT5, Histone acetyltransferase KAT5 (Q92993; physiological direction left-to-right; experimental; PMID:29192674)
- Schizosaccharomyces pombe (strain 972 / ATCC 24843) (Fission yeast): mst1, Histone acetyltransferase mst1 (O94446; physiological direction left-to-right; experimental; PMID:29192674)
- Aspergillus fumigatus (strain ATCC MYA-4609 / CBS 101355 / FGSC A1100 / Af293) (Neosartorya fumigata): esa1, Histone acetyltransferase esa1 (Q4WHG1; physiological direction left-to-right; by similarity)
- Aspergillus nidulans (strain FGSC A4 / ATCC 38163 / CBS 112.46 / NRRL 194 / M139) (Emericella nidulans): esa1, Histone acetyltransferase esa1 (C8VBH4; physiological direction left-to-right; by similarity)
- Aspergillus oryzae (strain ATCC 42149 / RIB 40) (Yellow koji mold): esa1, Histone acetyltransferase ESA1 (Q2UMQ5; physiological direction left-to-right; by similarity)
- Candida albicans (strain SC5314 / ATCC MYA-2876) (Yeast): ESA1, Histone acetyltransferase ESA1 (Q5A7Q2; physiological direction left-to-right; by similarity)
- Candida glabrata (strain ATCC 2001 / BCRC 20586 / JCM 3761 / NBRC 0622 / NRRL Y-65 / CBS 138) (Yeast) (Nakaseomyces glabratus): ESA1, Histone acetyltransferase ESA1 (Q6FPH9; physiological direction left-to-right; by similarity)
- Cryptococcus deneoformans (strain B-3501A) (Cryptococcus neoformans var. neoformans serotype D): ESA1, Histone acetyltransferase ESA1 (P0CP03; physiological direction left-to-right; by similarity)
- Cryptococcus deneoformans (strain JEC21 / ATCC MYA-565) (Cryptococcus neoformans var. neoformans serotype D): ESA1, Histone acetyltransferase ESA1 (P0CP02; physiological direction left-to-right; by similarity)
- Debaryomyces hansenii (strain ATCC 36239 / CBS 767 / BCRC 21394 / JCM 1990 / NBRC 0083 / IGC 2968) (Yeast) (Torulaspora hansenii): ESA1, Histone acetyltransferase ESA1 (Q6BU95; physiological direction left-to-right; by similarity)
- Eremothecium gossypii (strain ATCC 10895 / CBS 109.51 / FGSC 9923 / NRRL Y-1056) (Yeast) (Ashbya gossypii): ESA1, Histone acetyltransferase ESA1 (Q75BY2; physiological direction left-to-right; by similarity)
- Gibberella zeae (strain ATCC MYA-4620 / CBS 123657 / FGSC 9075 / NRRL 31084 / PH-1) (Wheat head blight fungus) (Fusarium graminearum): ESA1, Histone acetyltransferase ESA1 (Q4IEV4; physiological direction left-to-right; by similarity)
- Kluyveromyces lactis (strain ATCC 8585 / CBS 2359 / DSM 70799 / NBRC 1267 / NRRL Y-1140 / WM37) (Yeast) (Candida sphaerica): ESA1, Histone acetyltransferase ESA1 (Q6CKE9; physiological direction left-to-right; by similarity)
- Mus musculus (Mouse): Ep300, Histone acetyltransferase p300 (B2RWS6; physiological direction left-to-right; by similarity); Kat5, Histone acetyltransferase KAT5 (Q8CHK4; physiological direction left-to-right; by similarity)
- Mycosarcoma maydis (Corn smut fungus) (Ustilago maydis): ESA1, Histone acetyltransferase ESA1 (Q4P3S3; physiological direction left-to-right; by similarity)
- Neurospora crassa (strain ATCC 24698 / 74-OR23-1A / CBS 708.71 / DSM 1257 / FGSC 987): esa-1, Histone acetyltransferase esa-1 (Q7S9B6; physiological direction left-to-right; by similarity)
- Pongo abelii (Sumatran orangutan) (Pongo pygmaeus abelii): KAT5, Histone acetyltransferase KAT5 (Q5RBG4; physiological direction left-to-right; by similarity)
- Rattus norvegicus (Rat): Kat5, Histone acetyltransferase KAT5 (Q99MK2; physiological direction left-to-right; by similarity)
- Saccharomyces cerevisiae (strain ATCC 204508 / S288c) (Baker's yeast): ESA1, Histone acetyltransferase ESA1 (Q08649; physiological direction left-to-right; by similarity)
- Yarrowia lipolytica (strain CLIB 122 / E 150) (Yeast) (Candida lipolytica): ESA1, Histone acetyltransferase ESA1 (Q6C710; physiological direction left-to-right; by similarity)

Literature: PMID:29192674, PMID:29775581
